Mphosph8 mouse PMID:37626833
GO-CAM causal activity model. Organism: Mus musculus.
Gene products: Mphosph8, Nanog

Activities in causal order:
1. activity of Mphosph8 [mutant phenotype: PMID 37626833]
   is causally upstream of or within cell surface receptor signaling pathway via STAT [mutant phenotype: PMID 37626833]

2. activity of Mphosph8 [mutant phenotype: PMID 37626833]
   is causally upstream of or within step 3 (cell differentiation) [mutant phenotype: PMID 37626833]

3. cell differentiation
   occurs in: embryonic stem cell [PMID 37626833]

4. activity of Mphosph8 [mutant phenotype: PMID 37626833]
   is causally upstream of or within step 5 (cell population proliferation) [mutant phenotype: PMID 37626833]

5. cell population proliferation
   occurs in: embryonic stem cell [PMID 37626833]

6. activity of Mphosph8 [mutant phenotype: PMID 37626833]
   is causally upstream of or within step 7 (gene expression) [mutant phenotype: PMID 37626833]

7. gene expression
   input: Nanog [PMID 37626833]
   occurs in: embryonic stem cell [PMID 37626833]